Hamaudol
KEGG compound C17483

Properties
* Formula: C15H16O5
* Exact mass: 276.0998
* Mol weight: 276.28

Classification
* Lipids > PK  Polyketides > PK13 Aromatic polyketides > PK1311 Benzopyranoids
* Phytochemical compounds > Polyketides > Pyrones > Chromones

Cross-references
* CAS: 735-46-6
* PubChem: 96023830
* KNApSAcK: C00033012
* NIKKAJI: J167.384J
